ADAM30: pathway-derived functional interactions
Reactome functional interaction network. Organism: Homo sapiens.

ADAM30 is functionally linked, without direction, to [same complex, shared input] B4GALT1, OVGP1, ZP1, ZP2, ZP3, ZP4.
ADAM30 is functionally linked, without direction, to [same complex] ADAM2, ADAM20, ADAM21.